Pathway figure: Lipid Metabolism and Lipidomics Applications in Cancer Research
Paper: Lipid Metabolism and Lipidomics Applications in Cancer Research. Meixia Pan, et al. Adv Exp Med Biol. ;1316:1-24. PMC8287890, F1

Caption: Regulation of lipid metabolism by oncogenic signaling transduction pathways. Briefly, glucose utilization for ATP production decreases, although PI3K/Akt pathway activation promotes glucose uptake. High rates of de novo lipid synthesis exhibits. Extra cellular fatty acids and fatty acids mobilized from lipid stores can be degraded in the mitochondria through β-oxidation to provide energy. AMP kinase is activated to prevent lipid synthesis and stimulate β-oxidation. Mutant p53 increases cholesterol synthesis via the mevalonate pathway. Sterol regulatory element-binding protein contributes to the regulation of fatty acid and cholesterol biosynthesis pathways.
